Candidate Homo sapiens genes, from OCR of the figure and alias matching: BAX, PTEN, BCL2, MTOR, MT-CO2

Caption: The PI3K/Akt pathway is related to neurodegeneration and its role in activating downstream effectors involved in cell metabolism, survival and apoptosis, differentiation, and proliferation. Their detailed meanings are presented in the abbreviation list
Paper: Mechanistic Insights into the Metabolic Pathways and Neuroprotective Potential of Pentacyclic Triterpenoids: In-Depth Analysis of Betulin, Betulinic, and Ursolic Acids. Mihai Adrian Socaciu, et al. Biomolecules. 2026 Jan;16(1). PMC12839437, F5
Pathway figure: PI3K/Akt pathway is related to neurodegeneration and its role in activating downstream effectors involved in cell metabolism, survival and apoptosis, differentiation, and proliferation
